# MATK

Organism: Mus musculus
Source: iPTMnet
Note: the organism is that of the substrates

Substrates (phosphorylation sites) (1):
- Lyn (Lyn proto-oncogene, Src family tyrosine kinase): Y508 (UniProt); PMID 10415030
